Organism: Bos taurus
Type: enzyme
General function: Carbohydrate transport and metabolism

Associated metabolites
Sucrose

Protein: Solute carrier family 35 (UDP-galactose transporter), member A2 (gene ugt, UniProt Q8SPM1, BMDBP02012)